# kynurenine---oxoglutarate transaminase / cysteine-S-conjugate beta-lyase / glutamine---phenylpyruvate transaminase
KEGG ortholog K00816
Symbol: CCBL
EC: 2.6.1.7, 4.4.1.13, 2.6.1.64

Reactions catalysed
L-Cysteine + H2O <=> Hydrogen sulfide + Pyruvate + Ammonia (R00782)
L-Cystathionine + H2O <=> L-Homocysteine + Ammonia + Pyruvate (R01286)
L-Kynurenine + 2-Oxoglutarate <=> 4-(2-Aminophenyl)-2,4-dioxobutanoate + L-Glutamate (R01956)
L-Cystine + H2O <=> Pyruvate + Ammonia + Thiocysteine (R02408)
3-Hydroxy-L-kynurenine + 2-Oxoglutarate <=> 4-(2-Amino-3-hydroxyphenyl)-2,4-dioxobutanoate + L-Glutamate (R04171)
L-Selenocystathionine + H2O <=> Selenohomocysteine + Ammonia + Pyruvate (R04941)
Se-Methyl-L-selenocysteine + H2O <=> Pyruvate + Ammonia + Methaneselenol (R09366)
Se-Methyl-L-selenocysteine + 4-Methylthio-2-oxobutanoic acid <=> Methylselenopyruvate + L-Methionine (R09373)
L-Cysteine-S-conjugate + H2O <=> Thiol + Ammonia + Pyruvate (R12188)

Pathways
Cysteine and methionine metabolism (map00270)
Tryptophan metabolism (map00380)
Selenocompound metabolism (map00450)
Metabolic pathways (map01100)
Biosynthesis of secondary metabolites (map01110)

Functional classification
KEGG Orthology (KO) > Brite Hierarchies > Protein families: metabolism > Amino acid related enzymes
Enzymes > 2. Transferases > 2.6  Transferring nitrogenous groups > 2.6.1  Transaminases > 2.6.1.7  kynurenine---oxoglutarate transaminase
Enzymes > 2. Transferases > 2.6  Transferring nitrogenous groups > 2.6.1  Transaminases > 2.6.1.64  glutamine---phenylpyruvate transaminase
Enzymes > 4. Lyases > 4.4  Carbon-sulfur lyases > 4.4.1  Carbon-sulfur lyases (only sub-subclass identified to date) > 4.4.1.13  cysteine-S-conjugate beta-lyase
Amino acid related enzymes > Aminotransferase (transaminase) > Class I

Genes in model organisms
Homo sapiens (human): KYAT3, KYAT1
Mus musculus (house mouse): Kyat3, Kyat1
Drosophila melanogaster (fruit fly): Kyat
Caenorhabditis elegans (nematode): nkat-1, nkat-3
Rattus norvegicus (rat): Kyat1, Kyat3
Danio rerio (zebrafish): LOC103911233, kyat3.2, kyat3.1, kyat1

Cross-references
GO: 0016212 0047804 0047316

References
Han Q et al. Thermal stability, pH dependence and inhibition of four murine kynurenine aminotransferases. BMC Biochem 11:19 (2010) doi:10.1186/1471-2091-11-19
